A biosynthetic gene cluster
Organism: Streptomyces griseus subsp. griseus NBRC 13350 (NCBI taxon 455632)
Biosynthetic class: other
Locus: AP009493.1, positions 5578822-5584948
Annotation: completeness unknown, quality questionable.

Genes, in cluster order
alcC (SGR_4747, BAG21576.1; 592 aa, - strand): putative siderophore biosynthetic enzyme. predicted role: biosynthetic; domains IucA_IucC
alcB (SGR_4748, BAG21577.1; 189 aa, - strand): putative acetyltransferase. predicted role: biosynthetic, additional
alcA (SGR_4749, BAG21578.1; 425 aa, - strand): putative monooxygenase. predicted role: biosynthetic, additional
SGR_4750 (BAG21579.1; 482 aa, - strand): putative pyridoxal-dependent decarboxylase. predicted role: biosynthetic, additional; domain order Aminotran_5
SGR_4751 (BAG21580.1; 306 aa, - strand): putative siderophore-interacting protein. predicted role: other

References: PMID 18375553, PMID 18364359, PMID 18310036

This cluster makes desferrioxamin B (MIBiG BGC0000941).

Compounds
desferrioxamin B: C25H48N6O8, 560.3534 Da; SMILES CC(=O)N(O)CCCCCNC(=O)CCC(=O)N(O)CCCCCNC(=O)CCC(=O)N(O)CCCCCN; database ids npatlas:NPA09012